Girdin homo-oligomer complex (Girdin, CCDC88A, UniProt Q3V6T2)

Organism: Homo sapiens

Function:
Plays a role as a key modulator of the AKT-mTOR signaling pathway controlling the tempo of the process of newborn neurons integration during adult neurogenesis, including correct neuron positioning, dendritic development and synapse formation. Enhances phosphoinositide 3-kinase (PI3K)-dependent phosphorylation and kinase activity of AKT1/PKB, but does not possess kinase activity itself. Phosphorylation of AKT1/PKB thereby induces the phosphorylation of downstream effectors GSK3 and FOXO1/FKHR, and regulates DNA replication and cell proliferation (By similarity). Essential for the integrity of the actin cytoskeleton and for cell migration. Required for formation of actin stress fibers and lamellipodia. May be involved in membrane sorting in the early endosome.